EC 2.7.9.3: selenide, water dikinase (BRENDA) (part 2 of 4)

Metals and ions:
- active SPS2 does not contain selenocysteine; Bos taurus [Furumiya 2007]
- the enzyme is a selenocysteine-containing selenophosphate synthetase; Peptoclostridium acidaminophilum [Gursinsky 2008]
- ammonium sulfate (slightly stimulating); Salmonella enterica subsp. enterica serovar Typhimurium [Veres 1992]
- K+; Homo sapiens [Wang 2009]
- K+ (activity is dependent on K+); Escherichia coli [Na 2018]
- K+ (dependent on); Escherichia coli [Noinaj 2012]
- K+ (essential for catalytic reaction); Escherichia coli [Kim 1994]
- K+ (monovalent cation required. K+, NH4+ or Rb+); Escherichia coli [Veres 1994a]
- Mg2+; Mus musculus, Trypanosoma brucei, Leishmania major, Bos taurus, Escherichia coli, Caenorhabditis elegans, Drosophila melanogaster, Homo sapiens [Xu 2007b, Abe 2008, Sculaccio 2008, Furumiya 2007, Xu 2007c, Preabrazhenskaya 2009, Wang 2009]
- Mg2+ (ATP binding, metal binding, and the formation of their binding sites are interdependent, Thr221 and Gly222 are involved in metal binding); Aquifex aeolicus [Itoh 2008]
- Mg2+ (activity is dependent on Mg+); Escherichia coli [Na 2018]
- Mg2+ (dependent on); Escherichia coli [Noinaj 2012]
- Mg2+ (mouse SPS2-CYS expressed in Escherichia coli requires Mg2+, a molar ratio of Mg2+ to ATP in the range 2:1 or 4:1 is optimal); Mus musculus [Kim 1999]
- Mg2+ (required); Escherichia coli, Salmonella enterica subsp. enterica serovar Typhimurium, Mus musculus, Leishmania major, Trypanosoma brucei brucei, Homo sapiens, Drosophila melanogaster, Caenorhabditis elegans [Veres 1994a, Veres 1992, Kim 1994, Kim 1997, Wolfe 2003, Faim 2013, Tobe 2016, Kamada 2016, Mariotti 2015, Preobrazhenskaya 2013]
- Mg2+ (the optimal range for the molar ratio of Mg2+ to ATP is between 1:1 and 2:1); Salmonella enterica subsp. enterica serovar Typhimurium [Veres 1992]
- Mg2+ (the optimal range for the molar ratio of Mg2+ to ATP is between 2:1 and 4:1); Mus musculus [Kim 1997]
- Mn2+; Escherichia coli [Preabrazhenskaya 2009]
- Mn2+ (MnATP2-, although not able to replace MgATP2- for catalytic activity, binding to the enzyme in presence of K+); Escherichia coli [Kim 1994]
- Mn2+ (altered binding by cysteine mutants); Escherichia coli [Kim 1993]
- NH4+ (monovalent cation required. K+, NH4+ or Rb+); Escherichia coli [Veres 1994a]
- phosphate (slightly stimulating); Salmonella enterica subsp. enterica serovar Typhimurium [Veres 1992]
- Rb+ (monovalent cation required. K+, NH4+ or Rb+); Escherichia coli [Veres 1994a]
- selenium (selenoprotein); Methanococcus maripaludis [Stock 2010]

Activators (+):
- selenium-binding protein (3-mercaptopyruvate sulfurtransferase and GAPDH have more suitable potentials as a physiological selenium-delivery protein than rhodanese. In the presence of a selenium-binding protein, a low level of selenodiglutathione formed from SeO32- and glutathione could effectively replace the high concentrations of selenide routinely used as substrate in the selenophosphate synthetase in vitro assays); Haemophilus influenzae [Ogasawara 2005]

Inhibitors (-):
- 8-azido-ATP; Escherichia coli [Kim 1993]
- 8-azido-ATP (competitive to ATP); Escherichia coli, Homo sapiens [Veres 1994a, Low 1995]
- alpha,beta-methylene-ATP; Escherichia coli [Veres 1994a]
- AMP; Salmonella enterica subsp. enterica serovar Typhimurium [Veres 1992]
- AMP (competitive to ATP); Escherichia coli [Veres 1994a]
- gamma-Thio-ATP; Escherichia coli [Veres 1994a]
- H2O2 (53% inhibition at 5 mM); Haemophilus influenzae [Lacourciere 1999]
- H2O2 (62% inhibition at 10 mM); Escherichia coli [Lacourciere 1999]
- Li+ (in presence of K+); Escherichia coli [Veres 1994a, Kim 1994]
- Na+ (5-20 mM Na+ has little effect on enzyme activity in the presence or absence of 1.5 mM K+); Mus musculus [Kim 1997]
- Na+ (in presence of K+); Escherichia coli [Veres 1994a, Kim 1994]
- phosphate (weak); Escherichia coli [Veres 1994a]
- RNAi; Drosophila melanogaster [Shim 2009]
- Selenophosphate (weak); Escherichia coli [Veres 1994a]
- Zn2+; Escherichia coli [Wolfe 2003]
- Zn2+ (decreases binding of Mn-ATP2- to the enzyme); Escherichia coli [Kim 1994]

Ki:
- 0.17 mM for AMP (pH 7.2, 37°C); Escherichia coli [Veres 1994a]
- 0.95 mM for 8-azido-ATP (pH 7.2, 37°C); Escherichia coli [Kim 1993]

KM:
- steady-state kinetics for the C-terminally His6-tagged enzyme mutant Sephs2-U60C; Homo sapiens [Kamada 2016]
- 0.02 mM for selenide (pH 7.8, 37°C); Escherichia coli [Lacourciere 1999]
- 0.025 mM for selenide (pH 7.8, 37°C); Haemophilus influenzae [Lacourciere 1999]
- 0.026 mM for ATP (pH 7.0, temperature not specified in the publication, recombinant His6-tagged enzyme mutant Sephs2-U60C); Homo sapiens [Kamada 2016]
- 0.046 mM for selenide (pH 7.2, 37°C); Salmonella enterica subsp. enterica serovar Typhimurium [Veres 1992]
- 0.75 mM for ATP (SPS2-CYS protein expressed in Escherichia coli); Mus musculus [Kim 1999]
- 0.9 mM for ATP (pH 7.2, 37°C); Escherichia coli [Veres 1994a, Kim 1993]
- 0.9 mM for ATP (pH 7.8, 37°C); Escherichia coli [Lacourciere 1999]
- 0.9 mM for ATP (wild type enzyme); Escherichia coli [Kim 1993]
- 1.2 mM for ATP (mutant H13N); Escherichia coli [Kim 1993]
- 1.2 mM for ATP (pH 7.2, 37°C); Escherichia coli [Kim 1993]
- 1.3 mM for ATP (pH 7.8, 37°C); Haemophilus influenzae [Lacourciere 1999]
- 1.6 mM for ATP (Mn-ATP, wild-type enzyme); Escherichia coli [Preabrazhenskaya 2009]
- 10.3 mM for ATP (Mn-ATP, mutant SPS238); Escherichia coli [Preabrazhenskaya 2009]
- 4 mM for ATP (mutant G18V); Escherichia coli [Kim 1993]
- 4 mM for ATP (pH 7.2, 37°C); Escherichia coli [Kim 1993]
- 5.2 mM for ATP (Mn-ATP, mutant SPS332); Escherichia coli [Preabrazhenskaya 2009]
- 7.7 mM for ATP (Mn-ATP, mutant SPS262); Escherichia coli [Preabrazhenskaya 2009]

kcat:
- 0.0058 s-1 for ATP (pH 7.0, temperature not specified in the publication, recombinant His6-tagged enzyme mutant Sephs2-U60C); Homo sapiens [Kamada 2016]

Specific activity:
- a non-radioactive and two radioactive assays; Escherichia coli [Liu 1997b]
- 16 µmol/min/mg; Haemophilus influenzae [Lacourciere 1999]
- 29 µmol/min/mg; Escherichia coli [Lacourciere 1999]

Function:
- SPS2, i.e. Sephs2, invertebrates is a selenoprotein; Homo sapiens [Mariotti 2015]
- the non-linear regression analysis of the saturation curve of TNP-ATP binding to D197 SPS fits to a model with 2 distinct binding sites with KDs different in order. Enzyme SPS exists in a form of tetramer in given reaction conditions, in accordance with the concentration stoichiometry of 4 mol of 2'(3')-O-(2,4,6-trinitrophenyl)adenosine-5'-triphosphate to 1 mole of recombinant protein; Escherichia coli [Preobrazhenskaya 2013]
- evolution (SEPHS1 and SEPHS2 most likely segregate from their common ancestor prior to speciation); Escherichia coli, Homo sapiens [Na 2018]
- evolution (selenoproteins (containing the 21st proteinogenic amino acid selenocysteine) play important roles throughout all domains of life. A number of taxa have small selenoproteomes, and Hymenopteran insects appear to have fully lost selenoproteins. Nevertheless, their genomes contain genes for several proteins of the selenocysteine insertion machinery, including selenophosphate synthetase 1 (SELD/SPS1)); Cardiocondyla obscurior [Fuessl 2014]
- evolution (selenoproteins are proteins that incorporate selenocysteine (Sec), a nonstandard amino acid encoded by UGA, normally a stop codon. Sec synthesis requires the enzyme selenophosphate synthetase, conserved in all prokaryotic and eukaryotic genomes encoding selenoproteins. SPS1 genes originated through a number of independent gene duplications from an ancestral metazoan selenoprotein SPS2 gene that most likely already carried the SPS1 function. In SPS genes, parallel duplications and subsequent convergent subfunctionalization have resulted in the segregation to different loci of functions initially carried by a single gene. Evolutionary history of SPS genes, mapping of selenoprotein function spanning the whole tree of life. SPS is itself a selenoprotein in many species, although functionally equivalent homologues that replace the Sec site with cysteine (Cys) are common, e.g. Drosophila melanogaster possesses three selenoprotein genes, while Drosophila willistoni has replaced Sec with Cys in them and lost the capacity to synthesize Sec. Unequal selective pressure on SPS1 and SPS2 genes after duplication, overview); Drosophila melanogaster [Mariotti 2015]
- evolution (selenoproteins are proteins that incorporate selenocysteine (Sec), a nonstandard amino acid encoded by UGA, normally a stop codon. Sec synthesis requires the enzyme selenophosphate synthetase, conserved in all prokaryotic and eukaryotic genomes encoding selenoproteins. SPS1 genes originated through a number of independent gene duplications from an ancestral metazoan selenoprotein SPS2 gene that most likely already carried the SPS1 function. In SPS genes, parallel duplications and subsequent convergent subfunctionalization have resulted in the segregation to different loci of functions initially carried by a single gene. Evolutionary history of SPS genes, mapping of selenoprotein function spanning the whole tree of life. SPS is itself a selenoprotein in many species, although functionally equivalent homologues that replace the Sec site with cysteine (Cys) are common. At the root of ascidians, the ancestral SPS2-Sec gene acquired a novel SPS-Gly transcript isoform through alternative exon usage at the 5'-end. Then, at the root of the ascidian lineage, Styelidae and Pyuridae, the SPS-Sec transcript of this dual SPS1/SPS2 gene (SPS-ae) retrotransposed to the genome creating a novel SPS2-Sec gene (GDR). This presumably triggered the loss of Sec from the parental gene, which, because both the SECIS and the UGA containing exon degenerated (SL), specialized only in the production of SPS1-Gly. Parallel gene duplications of SPS proteins in metazoa, phylogenetic analysis, overview); Ciona intestinalis, Oikopleura dioica, Molgula tectiformis, Botryllus schlosseri [Mariotti 2015]
- evolution (selenoproteins are proteins that incorporate selenocysteine (Sec), a nonstandard amino acid encoded by UGA, normally a stop codon. Sec synthesis requires the enzyme selenophosphate synthetase, conserved in all prokaryotic and eukaryotic genomes encoding selenoproteins. SPS1 genes originated through a number of independent gene duplications from an ancestral metazoan selenoprotein SPS2 gene that most likely already carried the SPS1 function. In SPS genes, parallel duplications and subsequent convergent subfunctionalization have resulted in the segregation to different loci of functions initially carried by a single gene. Evolutionary history of SPS genes, mapping of selenoprotein function spanning the whole tree of life. SPS is itself a selenoprotein in many species, although functionally equivalent homologues that replace the Sec site with cysteine (Cys) are common. In Caenorhabditis elegans, the entire pathway is maintained only to synthesize a single selenoprotein. Unequal selective pressure on SPS1 and SPS2 genes after duplication, overview); Caenorhabditis elegans [Mariotti 2015]
- evolution (selenoproteins are proteins that incorporate selenocysteine (Sec), a nonstandard amino acid encoded by UGA, normally a stop codon. Sec synthesis requires the enzyme selenophosphate synthetase, conserved in all prokaryotic and eukaryotic genomes encoding selenoproteins. SPS1 genes originated through a number of independent gene duplications from an ancestral metazoan selenoprotein SPS2 gene that most likely already carried the SPS1 function. In SPS genes, parallel duplications and subsequent convergent subfunctionalization have resulted in the segregation to different loci of functions initially carried by a single gene. Evolutionary history of SPS genes, mapping of selenoprotein function spanning the whole tree of life. SPS is itself a selenoprotein in many species, although functionally equivalent homologues that replace the Sec site with cysteine (Cys) are common. Phylogenetic profile of SPS and selenium utilization traits in prokaryotes, overview); Escherichia coli [Mariotti 2015]
- evolution (selenoproteins are proteins that incorporate selenocysteine (Sec), a nonstandard amino acid encoded by UGA, normally a stop codon. Sec synthesis requires the enzyme selenophosphate synthetase, conserved in all prokaryotic and eukaryotic genomes encoding selenoproteins. SPS1 genes originated through a number of independent gene duplications from an ancestral metazoan selenoprotein SPS2 gene that most likely already carried the SPS1 function. In SPS genes, parallel duplications and subsequent convergent subfunctionalization have resulted in the segregation to different loci of functions initially carried by a single gene. Evolutionary history of SPS genes, mapping of selenoprotein function spanning the whole tree of life. SPS is itself a selenoprotein in many species, although functionally equivalent homologues that replace the Sec site with cysteine (Cys) are common. Unequal selective pressure on SPS1 and SPS2 genes after duplication, overview); Homo sapiens [Mariotti 2015]
- evolution (the dimeric organization is functionally important throughout the domains of life); Trypanosoma cruzi, Leishmania major, Trypanosoma brucei brucei [da Silva 2020]
- malfunction (in the enzyme knockout mutant, the function of SPS2 proteins is significantly inhibited, it is possible that the expression levels of selenoproteins in fruit flies might be reduced); Drosophila melanogaster [Li 2016]
- malfunction (isoform SPS2 absence severely hampers the parasite survival in the presence of an oxidizing environment that results in an apoptotic-like phenotype and cell death); Trypanosoma brucei [Costa 2011]
- malfunction (systemic SPS1 deficiency in Sps1 knockout mice leads to embryos are clearly underdeveloped by E8.5 and virtually resorbed by E14.5. The knockout of Sps1 in the liver preserves viability, but significantly affects the expression of a large number of mRNAs involved in cancer, embryonic development, and the glutathione system, especially extreme deficiency of glutaredoxin 1 (GLRX1) and glutathione-S-transferase omega 1. Targeted removal of SPS1 in F9 cells, a mouse embryonal carcinoma cell line, affects the glutathione system proteins and accordingly leads to the accumulation of hydrogen peroxide in the cell. Hydrogen peroxide accumulates due to the downregulation of GLRX1 in SPS1-deficient F9 cells. Overexpression of mouse or human GLRX1 leads to a reversal of observed increases in reactive oxygen species in the F9 SPS1/GLRX1-deficient cells and result in levels that are similar to those in F9 SPS1-sufficient cells. Loss of Sps1 in the liver affects iron and manganese levels. The expression of genes encoding proteins responsible for the de novo synthesis of glutathione, such as glutamate cysteine ligase catalytic subunit (GCLC), glutamate-cysteine modifier subunit (GCLM), and glutathione synthetase (GSS), is not affected by a deficiency in SPS1); Mus musculus [Tobe 2016]
- malfunction (the selD CRISPR deletion mutant has a growth defect in protein-rich medium and mimicks the phenotype of a generated TargeTron selD mutation); Clostridioides difficile [McAllister 2017]
- malfunction (vitamin B6 biosynthesis is significantly affected at the early stage at which megamitochondria are not formed (day 3) after isoform SPS1 knockdown. Genes related to defense and amino acid metabolism are affected at a later stage (day 5) following enzyme knockdown. Levels of pyridoxal phosphate, an active form of vitamin B6, are decreased by isoform SPS1 knockdown); Drosophila melanogaster [Lee 2011]
- metabolism (considering that Se utilization and homeostasis may play a role in diabetogenesis and some other metabolic disorder, regucalcin can become a potential link between the Se metabolism and those metabolic disorders/diseases); Drosophila melanogaster [Li 2016]
- metabolism (isoform SPS-1 plays a potential role in selenoprotein W biosynthesis); Gallus gallus [Han 2012]
- metabolism (isoform selenophosphate synthetase 1 regulates vitamin B6 metabolism); Drosophila melanogaster [Lee 2011]
- metabolism (selenophosphate synthetase (SEPHS/SPS) plays an indispensable role in selenium metabolism, being responsible for catalyzing the formation of selenophosphate, the biological selenium donor for selenocysteine synthesis); Trypanosoma cruzi, Leishmania major, Trypanosoma brucei brucei [da Silva 2020]
- metabolism (the enzyme is involved in selenocysteine biosynthesis. The interaction between selenocysteine lyase and selenophosphate synthetase occurs with a stoichiometry of 1:1); Escherichia coli [Scortecci 2020]
- physiological function (Drosophila SPS1 (i.e., ptuf/SelD) lacks the ability to catalyze selenide-dependent ATP hydrolysis or to complement SelD deficiency in Escherichia coli. Drosophila SPS1 has been proposed to be involved in vitamin B6 metabolism and in redox homeostasis since it protects from damage induced by reactive oxygen species); Drosophila melanogaster [Mariotti 2015]
- physiological function (SELD/SPS 1 might play an important role in oxidative stress defense, and might therefore be involved in the life-prolonging effect of mating, and in the stronger life-prolonging effect of winged males); Cardiocondyla obscurior [Fuessl 2014]
- physiological function (SEPHS2 is responsible for de novo synthesis of monoselenophosphate. SEPHS2 interacts with SEPSECS and SEPHS1); Homo sapiens [Oudouhou 2017]
- physiological function (SPS1/SelD regulates the intracellular glutamine level by regulating genes involved in glutamine biosynthesis); Drosophila melanogaster [Shim 2009]
- physiological function (enzyme SPS2 may play an important role in regulating basic metabolic pathways as well as redox homeostasis, probably via some of the key regulators. The product of SPS2, selenophosphate, activity is required during the translation of selenoprotein genes); Drosophila melanogaster [Li 2016]
- physiological function (isoform SPS2 is involved in oxidative stress protection of the parasite); Trypanosoma brucei [Costa 2011]
- physiological function (isozyme SPS1 is an essential mammalian enzyme with roles in regulating redox homeostasis and controlling cell growth. Isozyme SPS1 plays a role in supporting and/or sustaining cancer); Mus musculus [Tobe 2016]
- physiological function (selenophosphate synthetase is a key enzyme of the selenium pathway in the cell); Escherichia coli [Preabrazhenskaya 2009]
- physiological function (the cloned enzyme in hemocytes plays a role in viability by renewing hemocytes and antioxidative stress response for new exoskeleton synthesis during the molt cycle of shrimp); Penaeus monodon [Yeh 2012]
- physiological function (the enzyme is essential for the specific incorporation of selenium into selenoproteins); Clostridioides difficile [McAllister 2017]
- physiological function (the enzyme is involved in biosynthesis of selenophosphate, that is the in vivo selenium donor for selenoprotein synthesis of Methanococcus maripaludis S2); Methanococcus maripaludis [Stock 2010]
- physiological function (the enzyme plays a role for the Trypanosoma brucei selenophosphate synthetase in the regulation of the ER stress response of the parasite); Trypanosoma cruzi [da Silva 2020]
- physiological function (the enzyme plays a role for the Trypanosoma brucei selenophosphate synthetase in the regulation of the parasite's ER stress response); Leishmania major, Trypanosoma brucei brucei [da Silva 2020]
- physiological function (the enzyme plays an indispensable role in selenium metabolism, being responsible for catalyzing the activation of selenide with adenosine 5'-triphosphate (ATP) to generate selenophosphate, the essential selenium donor for selenocysteine synthesis); Trypanosoma brucei brucei [Faim 2013]

Expression:
- down-regulated (SPS mRNA expression in hemocytes of shrimp injected with white spot syndrome virus significantly decreases from 3 to 48 h); Penaeus monodon [Yeh 2012]
- up-regulated (enzyme expression by hemocytes significantly increases in stage C, and then gradually decreases until stage A. The relative enzyme expression (compared to enzyme expression in shrimp injected with saline) of shrimp injected with white spot syndrome virus after 3, 6, 12, 24 and 48 h increases by 7.0, 4.4, 2.0, 1.6, and 1.8fold, respectively); Penaeus monodon [Yeh 2012]
- up-regulated (the enzyme, among other proteins in apregulated in winged males compared to unwinged males of Cardiocondyla obscurior, analysis of the protein profile of male accessory glands from winged and unwinged male ants); Cardiocondyla obscurior [Fuessl 2014]
- up-regulated (the levels of the major type and DELTAE8 splice variants of selenophosphate synthetase 1 are gradually increased until G2/M phase and then gradually decreases. Splice variant DELTAE2 expression peaks at mid-S phase and then gradually decreases); Homo sapiens [Kim 2010]

Localisation:
- cytoplasm; Homo sapiens [Kim 2010]
- cytosol; Bos taurus, Gallus gallus [Zhang 2008a, Han 2012]
- kinetoplast; Trypanosoma brucei, Leishmania major [Sculaccio 2008]
- nucleus; Homo sapiens, Gallus gallus [Kim 2010, Han 2012]
- plasma membrane; Homo sapiens [Kim 2010]

Source tissue:
- SPS2 shows a broad tissue distribution; Homo sapiens [Pappas 2008]
- tissue distribution and content of selenoproteins, overview; Mus musculus [Hoffmann 2007]
- adult; Drosophila melanogaster [Li 2016]
- amastigote; Leishmania major [Jayakumar 2004]
- brain; Rattus norvegicus, Drosophila melanogaster [Kim 1995, Serras 2001]
- central nervous system; Drosophila melanogaster [Serras 2001]
- embryo; Mus musculus [Tobe 2016]
- epimastigote (cell culture); Trypanosoma brucei, Leishmania major [Sculaccio 2008]
- F-9 cell; Mus musculus [Tobe 2016]
- FDCP-Mix cl.A4 cell (low expression level); Mus musculus [Guimaraes 1996]
- gut; Drosophila melanogaster [Serras 2001]
- heart (weak); Rattus norvegicus [Kim 1995]
- HEK-293T cell; Homo sapiens [Oudouhou 2017]
- HeLa cell; Homo sapiens [Kim 2010]
- hemocyte; Penaeus monodon [Yeh 2012]
- hepatopancreas; Penaeus monodon [Yeh 2012]
- kidney; Rattus norvegicus [Kim 1995]
- kidney (low expression level); Mus musculus [Guimaraes 1996]
- larva; Drosophila melanogaster [Li 2016]
- liver; Rattus norvegicus, Bos taurus, Escherichia coli, Caenorhabditis elegans, Mus musculus, Homo sapiens [Kim 1995, Zhang 2008a, Furumiya 2007, Xu 2007c, Na 2018]
- liver (adult and fetal); Mus musculus [Guimaraes 1996]
- liver (high SPS content); Mus musculus [Hoffmann 2007]
- lung; Rattus norvegicus [Kim 1995]
- lung adenocarcinoma cell (NCI-H441); Homo sapiens [Tamura 2004]
- lung cancer cell line; Homo sapiens [Chung 2006]
- male accessory gland; Cardiocondyla obscurior [Fuessl 2014]
- NCI-H441 cell; Homo sapiens [Tamura 2004]
- NCI-H460 cell; Homo sapiens [Chung 2006]
- NIH-3T3 cell; Mus musculus [Xu 2007a]
- promastigote; Leishmania major [Jayakumar 2004]
- SCHNEIDER-2 cell; Drosophila melanogaster [Lee 2011]
- SCHNEIDER-2 cell (Drosophila Schneider cell line 2); Drosophila melanogaster [Shim 2009]
- spleen (weak); Rattus norvegicus [Kim 1995]
- TCMK-1 cell; Mus musculus [Yoo 2007]
- testis; Mus musculus, Homo sapiens [Guimaraes 1996, Pappas 2008]
- testis (weak); Rattus norvegicus [Kim 1995]
- uterus (weak); Rattus norvegicus [Kim 1995]
- yolk sac (very low expression level); Mus musculus [Guimaraes 1996]

References:
[Veres 1994a] Veres, Z.; Kim, I.Y.; Scholz, T.D.; Stadtman, T.C. Selenophosphate synthetase. Enzyme properties and catalytic reaction (1994), J. Biol. Chem., 269, 10597-10603.
[Veres 1992] Veres, Z.; Tsai, L.; Scholz, T.D.; Politino, M.; Balaban, R.S.; Stadtman, T.C Synthesis of 5-methylaminomethyl-2-selenouridine in tRNAs: 31P NMR studies show the labile selenium donor synthesized by the selD gene product contains selenium bonded to phosphorus (1992), Proc. Natl. Acad. Sci. USA, 89, 2975-2979.
[Kim 1994] Kim, I.Y.; Stadtman, T.C. Effects of monovalent cations and divalent metal ions on Escherichia coli selenophosphate synthetase (1994), Proc. Natl. Acad. Sci. USA, 91:, 7326-7329.
[Kim 1995] Kim, I.Y.; Stadtman, T.C. Selenophosphate synthetase: detection in extracts of rat tissues by immunoblot assay and partial purification of the enzyme from the archaeon Methanococcus vannielii (1995), Proc. Natl. Acad. Sci. USA, 92, 7710-7713.
[Kim 1993] Kim, I.Y.; Veres, Z.; Stadtman, T.C. Biochemical analysis of Escherichia coli selenophosphate synthetase mutants (1993), J. Biol. Chem., 268, 27020-27025.
[Low 1995] Low, S.C.; Harney, J.W.; Berry, M.J. Cloning and functional characterization of human selenophosphate synthetase, an essential component of selenoprotein synthesis (1995), J. Biol. Chem., 270, 21659-21664.
[Kim 1997] Kim, I.Y.; Guimaraes, M.J.; Zlotnik, A.; Bazan, J.F.; Stadtman, T.C. Fetal mouse selenophosphate synthetase 2 (SPS2): Characterization of the cysteine mutant form overproduced in a baculovirus-insect cell system (1997), Proc. Natl. Acad. Sci. USA, 94, 418-421.
[Liu 1997b] Liu, S.Y.; Stadtman, T.C. A non-r4adioactive and two radioactive assays for selenophosphate synthetase activity (1997), BioFactors, 6, 305-309.
[Lacourciere 1999] Lacourciere, G.M.; Stadtman, T.C. Catalytic properties of selenophosphate synthetases: comparison of the selenocysteine-containing enzyme from Haemophilus influenzae with the corresponding cysteine-containing enzyme from Escherichia coli (1999), Proc. Natl. Acad. Sci. USA, 96, 44-48.
[Guimaraes 1996] Guimaraes, M.J.; Peterson, D.; Vicari, A.; Cocks, B.G.; Copeland, N.G.; Gilbert, D.J.; Jenkins, N.A.; Ferrick, D.A.; Kastelein, R.A.; Bazan, J.F.; Zlotnik, A. Identification of a novel selD homolog from eukaryotes, bacteria, and archaea: Is there an autoregulatory mechanism in selenocysteine metabolism? (1996), Proc. Natl. Acad. Sci. USA, 93, 15086-15091.
[Serras 2001] Serras, F.; Morey, M.; Alsina, B.; Baguna, J.; Corominas, M. The Drosophila selenophosphate synthetase (selD) gene is required for development and cell proliferation (2001), Biofactors, 14, 143-149.
[Jayakumar 2004] Jayakumar, P.C.; Musande, V.V.; Shouche, Y.S.; Patole, M.S. The Selenophosphate synthetase gene from Leishmania major (2004), DNA Seq., 15, 66-70.
[Wolfe 2003] Wolfe, M.D. Mechanistic insights revealed through characterization of a novel chromophore in selenophosphate synthetase from Escherichia coli (2003), IUBMB Life, 55, 689-693.
[Kim 1999] Kim, T.S.; Yu, M.H.; Chung, Y.W.; Kim, J.; Choi, E.J.; Ahn, K.; Kim, I.Y. Fetal mouse selenophosphate synthetase 2 (SPS2): biological activities of mutant forms in Escherichia coli (1999), Mol. Cells, 9, 422-428.
[Tamura 2004] Tamura, T.; Yamamoto, S.; Takahata, M.; Sakaguchi, H.; Tanaka, H.; Stadtman, T.C.; Inagaki, K. Selenophosphate synthetase genes from lung adenocarcinoma cells: Sps1 for recycling L-selenocysteine and Sps2 for selenite assimilation (2004), Proc. Natl. Acad. Sci. USA, 101, 16162-16167.
[Ogasawara 2005] Ogasawara, Y.; Lacourciere, G.M.; Ishii, K.; Stadtman, T.C. Characterization of potential selenium-binding proteins in the selenophosphate synthetase system (2005), Proc. Natl. Acad. Sci. USA, 102, 1012-1016.
[Xu 2007a] Xu, X.M.; Carlson, B.A.; Irons, R.; Mix, H.; Zhong, N.; Gladyshev, V.N.; Hatfield, D.L. Selenophosphate synthetase 2 is essential for selenoprotein biosynthesis (2007), Biochem. J., 404, 115-120.
[Chung 2006] Chung, H.J.; Yoon, S.I.; Shin, S.H.; Koh, Y.A.; Lee, S.J.; Lee, Y.S.; Bae, S. p53-mediated enhancement of radiosensitivity by selenophosphate synthetase 1 overexpression (2006), J. Cell. Physiol., 209, 131-141.
[Zhang 2008a] Zhang, C.; Meng, Q.; Gai, J.; Yu, D. Cloning and functional characterization of an O-acetylserine(thiol)lyase-encoding gene in wild soybean (Glycine soja) (2008), Mol. Biol. Rep., 35, 527-534.
[Gursinsky 2008] Gursinsky, T.; Groebe, D.; Schierhorn, A.; Jaeger, J.; Andreesen, J.R.; Soehling, B. Factors and selenocysteine insertion sequence requirements for the synthesis of selenoproteins from a gram-positive anaerobe in Escherichia coli (2008), Appl. Environ. Microbiol., 74, 1385-1393.
[Xu 2007b] Xu, X.M.; Carlson, B.A.; Zhang, Y.; Mix, H.; Kryukov, G.V.; Glass, R.S.; Berry, M.J.; Gladyshev, V.N.; Hatfield, D.L. New developments in selenium biochemistry: selenocysteine biosynthesis in eukaryotes and archaea (2007), Biol. Trace Elem. Res., 119, 234-241.
[Abe 2008] Abe, K.; Mihara, H.; Nishijima, Y.; Kurokawa, S.; Esaki, N. Functional analysis of two homologous mouse selenophosphate synthetases (2008), Biomed. Res. Trace Elem., 19, 76-79.
[Pappas 2008] Pappas, A.C.; Zoidis, E.; Surai, P.F.; Zervas, G. Selenoproteins and maternal nutrition (2008), Comp. Biochem. Physiol. B, 151, 361-372.
[Itoh 2008] Itoh, Y.; Sekine, S.I.; Matsumoto, E.; Akasaka, R.; Takemoto, C.; Shirouzu, M.; Yokoyama, S. Structure of selenophosphate synthetase essential for selenium incorporation into proteins and RNAs (2008), J. Mol. Biol., 385, 1456-1469.
[Sculaccio 2008] Sculaccio, S.A.; Rodrigues, E.M.; Cordeiro, A.T.; Magalhaes, A.; Braga, A.L.; Alberto, E.E.; Thiemann, O.H. Selenocysteine incorporation in kinetoplastid: selenophosphate synthetase (SELD) from Leishmania major and Trypanosoma brucei (2008), Mol. Biochem. Parasitol., 162, 165-171.
[Furumiya 2007] Furumiya, K.; Kanaya, K.; Tanabe, K.; Tanaka, Y.; Mizutani, T. Active bovine selenophosphate synthetase 2, not having selenocysteine (2007), Mol. Biol. Rep., 35, 541-549.
[Hoffmann 2007] Hoffmann, P.R.; Hoege, S.C.; Li, P.A.; Hoffmann, F.W.; Hashimoto, A.C.; Berry, M.J. The selenoproteome exhibits widely varying, tissue-specific dependence on selenoprotein P for selenium supply (2007), Nucleic Acids Res., 35, 3963-3973.
[Xu 2007c] Xu, X.; Carlson, B.A.; Mix, H.; Zhang, Y.; Saira, K.; Glass, R.S.; Berry, M.J.; Gladyshev, V.N.; Hatfield, D.L. Biosynthesis of selenocysteine on its tRNA in eukaryotes (2007), PLoS Biol., 5, 96-105.
[Yoo 2007] Yoo, M.H.; Xu, X.M.; Turanov, A.A.; Carlson, B.A.; Gladyshev, V.N.; Hatfield, D.L. A new strategy for assessing selenoprotein function: siRNA knockdown/knock-in targeting the 3'-UTR (2007), RNA, 13, 921-929.
[Preabrazhenskaya 2009] Preabrazhenskaya, Y.V.; Kim, I.Y.; Stadtman, T.C. Binding of ATP and its derivatives to selenophosphate synthetase from Escherichia coli (2009), Biochemistry (Moscow), 74, 910-916.
[Shim 2009] Shim, M.S.; Kim, J.Y.; Jung, H.K.; Lee, K.H.; Xu, X.M.; Carlson, B.A.; Kim, K.W.; Kim, I.Y.; Hatfield, D.L.; Lee, B.J. Elevation of glutamine level by selenophosphate synthetase 1 knockdown induces megamitochondrial formation in Drosophila cells (2009), J. Biol. Chem., 284, 32881-32894.
[Wang 2009] Wang, K.T.; Wang, J.; Li, L.F.; Su, X.D. Crystal structures of catalytic intermediates of human selenophosphate synthetase 1 (2009), J. Mol. Biol., 390, 747-759.
[Kim 2010] Kim, J.Y.; Lee, K.H.; Shim, M.S.; Shin, H.; Xu, X.M.; Carlson, B.A.; Hatfield, D.L.; Lee, B.J. Human selenophosphate synthetase 1 has five splice variants with unique interactions, subcellular localizations and expression patterns (2010), Biochem. Biophys. Res. Commun., 397, 53-58.
[Han 2012] Han, Y.H.; Zhang, Z.W.; Shao, C.; Li, S.; Xu, S.W.; Wang, X.L. The expression of chicken selenoprotein W, selenocysteine-synthase (SecS), and selenophosphate synthetase-1 (SPS-1) in CHO-K1 cells (2012), Biol. Trace Elem. Res., 148, 61-68.
[Lee 2011] Lee, K.H.; Shim, M.S.; Kim, J.Y.; Jung, H.K.; Lee, E.; Carlson, B.A.; Xu, X.M.; Park, J.M.; Hatfield, D.L.; Park, T.; Lee, B.J. Drosophila selenophosphate synthetase 1 regulates vitamin B6 metabolism: prediction and confirmation (2011), BMC Genomics, 12, 426.
[Yeh 2012] Yeh, M.S.; Huang, C.J.; Guo, C.H.; Liu, K.F.; Tsai, I.H.; Cheng, W. Identification and cloning of a selenophosphate synthetase (SPS) from tiger shrimp, Penaeus monodon, and its transcription in relation to molt stages and following pathogen infection (2012), Dev. Comp. Immunol., 36, 21-30.
[Noinaj 2012] Noinaj, N.; Wattanasak, R.; Lee, D.Y.; Wally, J.L.; Piszczek, G.; Chock, P.B.; Stadtman, T.C.; Buchanan, S.K. Structural insights into the catalytic mechanism of Escherichia coli selenophosphate synthetase (2012), J. Bacteriol., 194, 499-508.
[Costa 2011] Costa, F.C.; Oliva, M.A.; de Jesus, T.C.; Schenkman, S.; Thiemann, O.H. Oxidative stress protection of Trypanosomes requires selenophosphate synthase (2011), Mol. Biochem. Parasitol., 180, 47-50.
[Stock 2010] Stock, T.; Selzer, M.; Rother, M. In vivo requirement of selenophosphate for selenoprotein synthesis in archaea (2010), Mol. Microbiol., 75, 149-160.
[Faim 2013] Faim, L.M.; Rosa e Silva, I.; Bertacine Dias, M.V.; DMuniz Pereira, H.; Brandao-Neto, J.; Alves da Silva, M.T.; Thiemann, O.H. Crystallization and preliminary X-ray diffraction analysis of selenophosphate synthetases from Trypanosoma brucei and Leishmania major (2013), Acta Crystallogr. Sect. F, 69, 864-867.
[Tobe 2016] Tobe, R.; Carlson, B.A.; Huh, J.H.; Castro, N.P.; Xu, X.M.; Tsuji, P.A.; Lee, S.G.; Bang, J.; Na, J.W.; Kong, Y.Y.; Beaglehole, D.; Southon, E.; Seifried, H.; Tessarollo, L.; Salomon, D.S.; Schweizer, U.; Gladyshev, V.N.; Hatfield, D.L.; Lee, B.J. Selenophosphate synthetase 1 is an essential protein with roles in regulation of redox homoeostasis in mammals (2016), Biochem. J., 473, 2141-2154.
[Kamada 2016] Kamada, S.; Okugochi, T.; Asano, K.; Tobe, R.; Mihara, H.; Nemoto, M.; Inagaki, K.; Tamura, T. A non-radioactive assay for selenophosphate synthetase activity using recombinant pyruvate pyrophosphate dikinase from Thermus thermophilus HB8 (2016), Biosci. Biotechnol. Biochem., 80, 1970-1972.
[Mariotti 2015] Mariotti, M.; Santesmasses, D.; Capella-Gutierrez, S.; Mateo, A.; Arnan, C.; Johnson, R.; D'Aniello, S.; Yim, S.H.; Gladyshev, V.N.; Serras, F.; Corominas, M.; Gabaldon, T.; Guigo, R. Evolution of selenophosphate synthetases: emergence and relocation of function through independent duplications and recurrent subfunctionalization (2015), Genome Res., 25, 1256-1267.
[Preobrazhenskaya 2013] Preobrazhenskaya, Y.V.; Stenko, A.I.; Shvarts, M.V.; Lugovtsev, V.Y. Binding stoichiometry of a recombinant selenophosphate synthetase with one synonymic substitution E197D to a fluorescent nucleotide analog of ATP, TNP-ATP (2013), J. Amino Acids, 2013, 983565.
[Fuessl 2014] Fuessl, M.; Reinders, J.; Oefner, P.J.; Heinze, J.; Schrempf, A. Selenophosphate synthetase in the male accessory glands of an insect without selenoproteins (2014), J. Insect Physiol., 71, 46-51.
[Li 2016] Li, G.; Liu, L.; Li, P.; Chen, L.; Song, H.; Zhang, Y. Gene expression profiling of selenophosphate synthetase 2 knockdown in Drosophila melanogaster (2016), Metallomics, 8, 354-365.
[Oudouhou 2017] Oudouhou, F.; Casu, B.; Dopgwa Puemi, A.S.; Sygusch, J.; Baron, C. Analysis of Novel interactions between components of the selenocysteine biosynthesis pathway, SEPHS1, SEPHS2, SEPSECS, and SECp43 (2017), Biochemistry, 56, 2261-2270 .
[Na 2018] Na, J.; Jung, J.; Bang, J.; Lu, Q.; Carlson, B.A.; Guo, X.; Gladyshev, V.N.; Kim, J.; Hatfield, D.L.; Lee, B.J. Selenophosphate synthetase 1 and its role in redox homeostasis, defense and proliferation (2018), Free Radic. Biol. Med., 127, 190-197 .
[Scortecci 2020] Scortecci, J.F.; Serrao, V.H.B.; Fernandes, A.F.; Basso, L.G.M.; Gutierrez, R.F.; Araujo, A.P.U.; Neto, M.O.; Thiemann, O.H. Initial steps in selenocysteine biosynthesis The interaction between selenocysteine lyase and selenophosphate synthetase (2020), Int. J. Biol. Macromol., 156, 18-26 .
[da Silva 2020] da Silva, M.T.A.; Silva, I.R.E.; Faim, L.M.; Bellini, N.K.; Pereira, M.L.; Lima, A.L.; de Jesus, T.C.L.; Costa, F.C.; Watanabe, T.F.; Pereira, H.D.; Valentini, S.R.; Zanelli, C.F.; Borges, J.C.; Dias, M.V.B.; da Cunha, J.P.C.; Mittra, B.; Andrews, N.W.; Thiemann, O.H. Trypanosomatid selenophosphate synthetase structure, function and interaction with selenocysteine lyase (2020), PLoS Negl. Trop. Dis., 14, e0008091 .
[McAllister 2017] McAllister, K.N.; Bouillaut, L.; Kahn, J.N.; Self, W.T.; Sorg, J.A. Using CRISPR-Cas9-mediated genome editing to generate C. difficile mutants defective in selenoproteins synthesis (2017), Sci. Rep., 7, 14672 .